Complex: Interleukin-17A complex
Organism: Homo sapiens
Complex Portal accession: CPX-9301
Also called: IL17A complex; IL17 complex; CTLA8 complex
Assembly: Homodimer

A proinflmmatory cytokine. Member of the interleukin-17 (IL17) family which consists of six structurally related cytokines: IL17A (CPX-9301), IL17B (CPX-9302), IL17C (CPX-9305), IL17D, IL25 (CPX-9306) and IL17F (CPX-9303). Expressed by CD4+ type 17 helper cells and Tc17 cells, IL17 is also produced by several innate immune cells. Unrestrained IL17 mediated signalling, and in particular IL17A is associated with autoimmune diseases and cancer progression. However, IL17 is also crucial for protection from fungal and bacterial infections, including the commensal Candida albicans and Klebsiella pneumoniae. IL17 is also thought to play a dominant protective role in maintaining intestinal barrier integrity.

Properties: IL17A is a 17 kDa, 150 amino acid cytokine which mediates its functions through binding to IL17RA and IL17RC (CPX-9201). Each protein chain of the dimer consists of two beta-hairpins Strands 1 and 2 of each molecule form the external beta-hairpin, and strands 3 and 4 the internal beta-hairpin which forms a major part of the dimer interface. The unstructured N-terminal region of one chain is tethered to the second beta-hairpin of the adjacent chain by two conserved interchain disulphide bonds. IL17A also forms a heterodimer with IL17F (CPX-9307) and mediates its effects through the IL17RA:IL17RC receptor (CPX-8776).

Gene Ontology: cytokine activity (GO:0005125); inflammatory response (GO:0006954); extracellular space (GO:0005615); T-helper 17 type immune response (GO:0072538)

Components:
IL17A (Interleukin-17A, UniProt Q16552), 2 copies

Disease: Autoimmune polyendocrine syndrome type 1 (AIRE defficiency [MONDO:0009411]) or APECED syndrome, is a genetic disease that manifests in childhood or early adolescence with a combination of chronic mucocutaneous candidiasis, hypoparathyroidism and autoimmune adrenal failure. AIRE deficiency is associated with high-titer neutralizing antibodies to TH17 cell cytokines (IL-17A, IL-17F and/or IL22).; Exhibiting acute and chronic lesions in the CNS, IL-17 is associated with Chronic progressive multiple sclerosis [EFO:0003840]: A form of multiple sclerosis characterized by a progressive deterioration in neurologic function which is in contrast to the more typical relapsing remitting form. If the clinical course is free of distinct remissions, it is referred to as primary progressive multiple sclerosis. When the progressive decline is punctuated by acute exacerbations, it is referred to as progressive relapsing multiple sclerosis. The term secondary progressive multiple sclerosis is used when relapsing remitting multiple sclerosis evolves into the chronic progressive form.
Reactome: R-HSA-447142
PDB structures: 8DY5, 7WKX, 8DYI, 8DYF, 8USS, 8CDG, 8DYG
Evidence: physical interaction evidence used in manual assertion (ECO:0000353); wwpdb:8DYH
References: PMID 34863654, PMID 23023676, PMID 20383173, PMID 31745337, PMID 28254169